MNXR136469: rbs_231

Reaction: S-methyl-5'-thioadenosine (MNXM1101977) + spermidine (MNXM124) = decarboxy-S-adenosyl-L-methionine (MNXM11309) + putrescine (MNXM118)
Not balanced or not checked.

The same reaction in each source database:
- ModelSEED rxn11084 (rbs_231): Putrescine + decarboxy-S-adenosyl-L-methionine = 5-Methylthioadenosine + Spermidine
